Possible Homo sapiens genes, matched automatically to the figure's text: ADAM12, HBEGF, TGFA

Caption: Proposed pathway from pressure overload to LV hypertrophy and fibrosis. Tumor necrosis factor α converting enzyme (TACE; ADAM-17) may be an upstream signaling factor that activates other ADAM family members and other proteases, including matrix metalloproteinase (MMP)-2 and MMP-7, to stimulate hypertrophy and fibrosis.
Paper: TNFα Converting Enzyme Roles in Hypertension-Induced Hypertrophy: Look Both Ways When Crossing the Street. Rogelio Zamilpa, et al. Hypertension. 2009 Sep;54(3):471-472. PMC2729812, F1
Pathway figure: Proposed pathway from pressure overload to LV hypertrophy and fibrosis
